Sphingolipid metabolism in Yarrowia lipolytica
Subsystem of iYali, a genome-scale metabolic model of Yarrowia lipolytica. It holds 80 reactions and 10 genes.

- H2O + mannosylinositol phosphorylceramide A (C24) => ceramide-1 (C24) + mannose-1D-myo-inositol 1-phosphate in the endoplasmic reticulum. IPS phospholipase C (EC 3.1.4.-), encoded by YALI0D18458g. PMID 11006294, 18296751. Reaction included due to orthology and bidirectional BLAST with S. cerevisiae gene, added by getModelFromHomology
- ceramide-1 (C24) + H+ + NADPH + oxygen => ceramide-2 (C24) + H2O + NADP(+) in the endoplasmic reticulum. ceramide-1 hydroxylase (24C) (EC 1.-.-.-), encoded by YALI0E17347g. PMID 18296751, 9368039. Reaction included due to orthology and bidirectional BLAST with S. cerevisiae gene, added by getModelFromHomology
- ceramide-2 (C24) => lignoceric acid + phytosphingosine in the endoplasmic reticulum. dihydroceramidase (EC 3.5.1.-), encoded by YALI0D20262g. PMID 10900202, 18296751. Reaction included due to orthology and bidirectional BLAST with S. cerevisiae gene, added by getModelFromHomology
- lignoceric acid + sphinganine <=> ceramide-1 (C24) in the endoplasmic reticulum. dihydroceramidase (EC 3.5.1.-), encoded by YALI0D20262g. PMID 10900202, 18296751. Reaction included due to orthology and bidirectional BLAST with S. cerevisiae gene, added by getModelFromHomology
- lignoceric acid + phytosphingosine => ceramide-2 (C24) in the endoplasmic reticulum. phytoceramidase (EC 3.5.1.-), encoded by YALI0D20262g. PMID 10702247, 18296751. Reaction included due to orthology and bidirectional BLAST with S. cerevisiae gene, added by getModelFromHomology
- phytosphingosine + tetracosanoyl-CoA => ceramide-2 (C24) + CoA + H+ in the endoplasmic reticulum. ceramide-2 synthase (24C) (EC 2.3.1.24), encoded by YALI0F06424g. PMID 11387200, 15692566, 18296751. Reaction included due to orthology and bidirectional BLAST with S. cerevisiae gene, added by getModelFromHomology, manual curated grRules
- hexacosanoyl-CoA + phytosphingosine => ceramide-2 (C26) + CoA + H+ in the endoplasmic reticulum. ceramide-2 synthase (26C) (EC 2.3.1.24), encoded by YALI0F06424g. PMID 11387200, 15692566, 18296751. Reaction included due to orthology and bidirectional BLAST with S. cerevisiae gene, added by getModelFromHomology, manual curated grRules
- ceramide-2 (C26) => cerotic acid + phytosphingosine in the endoplasmic reticulum. dihydroceramidase (EC 3.5.1.-), encoded by YALI0D20262g. PMID 10900202, 18296751. Reaction included due to orthology and bidirectional BLAST with S. cerevisiae gene, added by getModelFromHomology
- cerotic acid + sphinganine <=> ceramide-1 (C26) in the endoplasmic reticulum. dihydroceramidase (EC 3.5.1.-), encoded by YALI0D20262g. PMID 10900202, 18296751. Reaction included due to orthology and bidirectional BLAST with S. cerevisiae gene, added by getModelFromHomology
- ceramide-1 (C26) + H+ + NADPH + oxygen => ceramide-2 (C26) + H2O + NADP(+) in the endoplasmic reticulum. ceramide-1 hydroxylase (26C) (EC 1.-.-.-), encoded by YALI0E17347g. PMID 18296751, 9368039. Reaction included due to orthology and bidirectional BLAST with S. cerevisiae gene, added by getModelFromHomology
- ATP + phytosphingosine => ADP + H+ + phytosphingosine 1-phosphate in the endoplasmic reticulum. sphingolipid long chain base kinase (phytosphingosine) (EC 2.7.1.91), encoded by YALI0B11154g. PMID 18296751, 9677363. Reaction included due to orthology with S. cerevisiae gene, added by getModelFromHomology
- phytosphingosine 1-phosphate => 2-hydroxyhexadecanal + O-phosphoethanolamine in the endoplasmic reticulum. Phytosphingosine phosphate lyase (EC 4.1.2.27), encoded by YALI0E28237g. PMID 18296751, 9334171. Reaction included due to orthology and bidirectional BLAST with S. cerevisiae gene, added by getModelFromHomology
- H2O + phytosphingosine 1-phosphate => phosphate + phytosphingosine in the endoplasmic reticulum. sphingoid base-phosphate phosphatase (phytosphingosine 1-phosphate) (EC 3.1.3.-), encoded by YALI0E21197g. PMID 18296751, 9353337, 9419344. Reaction included due to orthology with S. cerevisiae gene, added by getModelFromHomology
- H2O + mannosylinositol phosphorylceramide A (C26) => ceramide-1 (C26) + mannose-1D-myo-inositol 1-phosphate in the endoplasmic reticulum. IPS phospholipase C (EC 3.1.4.-), encoded by YALI0D18458g. PMID 11006294, 18296751. Reaction included due to orthology and bidirectional BLAST with S. cerevisiae gene, added by getModelFromHomology
- H2O + mannosylinositol phosphorylceramide B' (C24) => ceramide-2' (C24) + mannose-1D-myo-inositol 1-phosphate in the endoplasmic reticulum. IPS phospholipase C (EC 3.1.4.-), encoded by YALI0D18458g. PMID 11006294, 18296751. Reaction included due to orthology and bidirectional BLAST with S. cerevisiae gene, added by getModelFromHomology
- H2O + mannosylinositol phosphorylceramide B' (C26) => ceramide-2' (C26) + mannose-1D-myo-inositol 1-phosphate in the endoplasmic reticulum. IPS phospholipase C (EC 3.1.4.-), encoded by YALI0D18458g. PMID 11006294, 18296751. Reaction included due to orthology and bidirectional BLAST with S. cerevisiae gene, added by getModelFromHomology
- H2O + mannosylinositol phosphorylceramide B (C24) => ceramide-2 (C24) + mannose-1D-myo-inositol 1-phosphate in the endoplasmic reticulum. IPS phospholipase C (EC 3.1.4.-), encoded by YALI0D18458g. PMID 11006294, 18296751. Reaction included due to orthology and bidirectional BLAST with S. cerevisiae gene, added by getModelFromHomology
- H2O + mannosylinositol phosphorylceramide B (C26) => ceramide-2 (C26) + mannose-1D-myo-inositol 1-phosphate in the endoplasmic reticulum. IPS phospholipase C (EC 3.1.4.-), encoded by YALI0D18458g. PMID 11006294, 18296751. Reaction included due to orthology and bidirectional BLAST with S. cerevisiae gene, added by getModelFromHomology
- H2O + mannosylinositol phosphorylceramide C (C24) => ceramide-3 (C24) + mannose-1D-myo-inositol 1-phosphate in the endoplasmic reticulum. IPS phospholipase C (EC 3.1.4.-), encoded by YALI0D18458g. PMID 11006294, 18296751. Reaction included due to orthology and bidirectional BLAST with S. cerevisiae gene, added by getModelFromHomology
- H2O + mannosylinositol phosphorylceramide C (C26) => ceramide-3 (C26) + mannose-1D-myo-inositol 1-phosphate in the endoplasmic reticulum. IPS phospholipase C (EC 3.1.4.-), encoded by YALI0D18458g. PMID 11006294, 18296751. Reaction included due to orthology and bidirectional BLAST with S. cerevisiae gene, added by getModelFromHomology
- H2O + mannosylinositol phosphorylceramide D (C24) => ceramide-4 (C24) + mannose-1D-myo-inositol 1-phosphate in the endoplasmic reticulum. IPS phospholipase C (EC 3.1.4.-), encoded by YALI0D18458g. PMID 11006294, 18296751. Reaction included due to orthology and bidirectional BLAST with S. cerevisiae gene, added by getModelFromHomology
- H2O + mannosylinositol phosphorylceramide D (C26) => ceramide-4 (C26) + mannose-1D-myo-inositol 1-phosphate in the endoplasmic reticulum. IPS phospholipase C (EC 3.1.4.-), encoded by YALI0D18458g. PMID 11006294, 18296751. Reaction included due to orthology and bidirectional BLAST with S. cerevisiae gene, added by getModelFromHomology
- H2O + inositol phosphomannosylinositol phosphoceramide A (C24) => ceramide-1 (C24) + mannose-(1D-myo-inositol 1-phosphate)2 in the endoplasmic reticulum. IPS phospholipase C (EC 3.1.4.-), encoded by YALI0D18458g. PMID 11006294, 18296751. Reaction included due to orthology and bidirectional BLAST with S. cerevisiae gene, added by getModelFromHomology
- H2O + inositol phosphomannosylinositol phosphoceramide A (C26) => ceramide-1 (C26) + mannose-(1D-myo-inositol 1-phosphate)2 in the endoplasmic reticulum. IPS phospholipase C (EC 3.1.4.-), encoded by YALI0D18458g. PMID 11006294, 18296751. Reaction included due to orthology and bidirectional BLAST with S. cerevisiae gene, added by getModelFromHomology
- H2O + inositol phosphomannosylinositol phosphoceramide B' (C24) => ceramide-2' (C24) + mannose-(1D-myo-inositol 1-phosphate)2 in the endoplasmic reticulum. IPS phospholipase C (EC 3.1.4.-), encoded by YALI0D18458g. PMID 11006294, 18296751. Reaction included due to orthology and bidirectional BLAST with S. cerevisiae gene, added by getModelFromHomology
- H2O + inositol phosphomannosylinositol phosphoceramide B' (C26) => ceramide-2' (C26) + mannose-(1D-myo-inositol 1-phosphate)2 in the endoplasmic reticulum. IPS phospholipase C (EC 3.1.4.-), encoded by YALI0D18458g. PMID 11006294, 18296751. Reaction included due to orthology and bidirectional BLAST with S. cerevisiae gene, added by getModelFromHomology
- H2O + inositol phosphomannosylinositol phosphoceramide B (C24) => ceramide-2 (C24) + mannose-(1D-myo-inositol 1-phosphate)2 in the endoplasmic reticulum. IPS phospholipase C (EC 3.1.4.-), encoded by YALI0D18458g. PMID 11006294, 18296751. Reaction included due to orthology and bidirectional BLAST with S. cerevisiae gene, added by getModelFromHomology
- H2O + inositol phosphomannosylinositol phosphoceramide B (C26) => ceramide-2 (C26) + mannose-(1D-myo-inositol 1-phosphate)2 in the endoplasmic reticulum. IPS phospholipase C (EC 3.1.4.-), encoded by YALI0D18458g. PMID 11006294, 18296751. Reaction included due to orthology and bidirectional BLAST with S. cerevisiae gene, added by getModelFromHomology
- H2O + inositol phosphomannosylinositol phosphoceramide C (C24) => ceramide-3 (C24) + mannose-(1D-myo-inositol 1-phosphate)2 in the endoplasmic reticulum. IPS phospholipase C (EC 3.1.4.-), encoded by YALI0D18458g. PMID 11006294, 18296751. Reaction included due to orthology and bidirectional BLAST with S. cerevisiae gene, added by getModelFromHomology
- H2O + inositol phosphomannosylinositol phosphoceramide C (C26) => ceramide-3 (C26) + mannose-(1D-myo-inositol 1-phosphate)2 in the endoplasmic reticulum. IPS phospholipase C (EC 3.1.4.-), encoded by YALI0D18458g. PMID 11006294, 18296751. Reaction included due to orthology and bidirectional BLAST with S. cerevisiae gene, added by getModelFromHomology
- H2O + inositol phosphomannosylinositol phosphoceramide D (C24) => ceramide-4 (C24) + mannose-(1D-myo-inositol 1-phosphate)2 in the endoplasmic reticulum. IPS phospholipase C (EC 3.1.4.-), encoded by YALI0D18458g. PMID 11006294, 18296751. Reaction included due to orthology and bidirectional BLAST with S. cerevisiae gene, added by getModelFromHomology
- H2O + inositol phosphomannosylinositol phosphoceramide D (C26) => ceramide-4 (C26) + mannose-(1D-myo-inositol 1-phosphate)2 in the endoplasmic reticulum. IPS phospholipase C (EC 3.1.4.-), encoded by YALI0D18458g. PMID 11006294, 18296751. Reaction included due to orthology and bidirectional BLAST with S. cerevisiae gene, added by getModelFromHomology
- H2O + inositol-P-ceramide A (C24) => 1D-myo-inositol 3-phosphate + ceramide-1 (C24) in the mitochondrion. IPS phospholipase C (EC 3.1.4.-), encoded by YALI0D18458g. PMID 17880915, 18296751. Reaction included due to orthology and bidirectional BLAST with S. cerevisiae gene, added by getModelFromHomology
- H2O + inositol-P-ceramide A (C26) => 1D-myo-inositol 3-phosphate + ceramide-1 (C26) in the mitochondrion. IPS phospholipase C (EC 3.1.4.-), encoded by YALI0D18458g. PMID 17880915, 18296751. Reaction included due to orthology and bidirectional BLAST with S. cerevisiae gene, added by getModelFromHomology
- H2O + inositol-P-ceramide B' (C24) => 1D-myo-inositol 3-phosphate + ceramide-2' (C24) in the mitochondrion. IPS phospholipase C (EC 3.1.4.-), encoded by YALI0D18458g. PMID 17880915, 18296751. Reaction included due to orthology and bidirectional BLAST with S. cerevisiae gene, added by getModelFromHomology
- H2O + inositol-P-ceramide B' (C26) => 1D-myo-inositol 3-phosphate + ceramide-2' (C26) in the mitochondrion. IPS phospholipase C (EC 3.1.4.-), encoded by YALI0D18458g. PMID 17880915, 18296751. Reaction included due to orthology and bidirectional BLAST with S. cerevisiae gene, added by getModelFromHomology
- H2O + inositol-P-ceramide B (C24) => 1D-myo-inositol 3-phosphate + ceramide-2 (C24) in the mitochondrion. IPS phospholipase C (EC 3.1.4.-), encoded by YALI0D18458g. PMID 17880915, 18296751. Reaction included due to orthology and bidirectional BLAST with S. cerevisiae gene, added by getModelFromHomology
- H2O + inositol-P-ceramide B (C26) => 1D-myo-inositol 3-phosphate + ceramide-2 (C26) in the mitochondrion. IPS phospholipase C (EC 3.1.4.-), encoded by YALI0D18458g. PMID 17880915, 18296751. Reaction included due to orthology and bidirectional BLAST with S. cerevisiae gene, added by getModelFromHomology
- H2O + inositol-P-ceramide C (C24) => 1D-myo-inositol 3-phosphate + ceramide-3 (C24) in the mitochondrion. IPS phospholipase C (EC 3.1.4.-), encoded by YALI0D18458g. PMID 17880915, 18296751. Reaction included due to orthology and bidirectional BLAST with S. cerevisiae gene, added by getModelFromHomology
- H2O + inositol-P-ceramide C (C26) => 1D-myo-inositol 3-phosphate + ceramide-3 (C26) in the mitochondrion. IPS phospholipase C (EC 3.1.4.-), encoded by YALI0D18458g. PMID 17880915, 18296751. Reaction included due to orthology and bidirectional BLAST with S. cerevisiae gene, added by getModelFromHomology
- H2O + inositol-P-ceramide D (C24) => 1D-myo-inositol 3-phosphate + ceramide-4 (C24) in the mitochondrion. IPS phospholipase C (EC 3.1.4.-), encoded by YALI0D18458g. PMID 17880915, 18296751. Reaction included due to orthology and bidirectional BLAST with S. cerevisiae gene, added by getModelFromHomology
- H2O + inositol-P-ceramide D (C26) => 1D-myo-inositol 3-phosphate + ceramide-4 (C26) in the mitochondrion. IPS phospholipase C (EC 3.1.4.-), encoded by YALI0D18458g. PMID 17880915, 18296751. Reaction included due to orthology and bidirectional BLAST with S. cerevisiae gene, added by getModelFromHomology
- H2O + mannosylinositol phosphorylceramide A (C24) => ceramide-1 (C24) + mannose-1D-myo-inositol 1-phosphate in the mitochondrion. IPS phospholipase C (EC 3.1.4.-), encoded by YALI0D18458g. PMID 17880915, 18296751. Reaction included due to orthology and bidirectional BLAST with S. cerevisiae gene, added by getModelFromHomology
- H2O + mannosylinositol phosphorylceramide A (C26) => ceramide-1 (C26) + mannose-1D-myo-inositol 1-phosphate in the mitochondrion. IPS phospholipase C (EC 3.1.4.-), encoded by YALI0D18458g. PMID 17880915, 18296751. Reaction included due to orthology and bidirectional BLAST with S. cerevisiae gene, added by getModelFromHomology
- H2O + mannosylinositol phosphorylceramide B' (C24) => ceramide-2' (C24) + mannose-1D-myo-inositol 1-phosphate in the mitochondrion. IPS phospholipase C (EC 3.1.4.-), encoded by YALI0D18458g. PMID 17880915, 18296751. Reaction included due to orthology and bidirectional BLAST with S. cerevisiae gene, added by getModelFromHomology
- H2O + mannosylinositol phosphorylceramide B' (C26) => ceramide-2' (C26) + mannose-1D-myo-inositol 1-phosphate in the mitochondrion. IPS phospholipase C (EC 3.1.4.-), encoded by YALI0D18458g. PMID 17880915, 18296751. Reaction included due to orthology and bidirectional BLAST with S. cerevisiae gene, added by getModelFromHomology
- H2O + mannosylinositol phosphorylceramide B (C24) => ceramide-2 (C24) + mannose-1D-myo-inositol 1-phosphate in the mitochondrion. IPS phospholipase C (EC 3.1.4.-), encoded by YALI0D18458g. PMID 17880915, 18296751. Reaction included due to orthology and bidirectional BLAST with S. cerevisiae gene, added by getModelFromHomology
- H2O + mannosylinositol phosphorylceramide B (C26) => ceramide-2 (C26) + mannose-1D-myo-inositol 1-phosphate in the mitochondrion. IPS phospholipase C (EC 3.1.4.-), encoded by YALI0D18458g. PMID 17880915, 18296751. Reaction included due to orthology and bidirectional BLAST with S. cerevisiae gene, added by getModelFromHomology
- H2O + mannosylinositol phosphorylceramide C (C24) => ceramide-3 (C24) + mannose-1D-myo-inositol 1-phosphate in the mitochondrion. IPS phospholipase C (EC 3.1.4.-), encoded by YALI0D18458g. PMID 17880915, 18296751. Reaction included due to orthology and bidirectional BLAST with S. cerevisiae gene, added by getModelFromHomology
- H2O + mannosylinositol phosphorylceramide C (C26) => ceramide-3 (C26) + mannose-1D-myo-inositol 1-phosphate in the mitochondrion. IPS phospholipase C (EC 3.1.4.-), encoded by YALI0D18458g. PMID 17880915, 18296751. Reaction included due to orthology and bidirectional BLAST with S. cerevisiae gene, added by getModelFromHomology
- H2O + mannosylinositol phosphorylceramide D (C24) => ceramide-4 (C24) + mannose-1D-myo-inositol 1-phosphate in the mitochondrion. IPS phospholipase C (EC 3.1.4.-), encoded by YALI0D18458g. PMID 17880915, 18296751. Reaction included due to orthology and bidirectional BLAST with S. cerevisiae gene, added by getModelFromHomology
- H2O + mannosylinositol phosphorylceramide D (C26) => ceramide-4 (C26) + mannose-1D-myo-inositol 1-phosphate in the mitochondrion. IPS phospholipase C (EC 3.1.4.-), encoded by YALI0D18458g. PMID 17880915, 18296751. Reaction included due to orthology and bidirectional BLAST with S. cerevisiae gene, added by getModelFromHomology
- H2O + inositol phosphomannosylinositol phosphoceramide A (C24) => ceramide-1 (C24) + mannose-(1D-myo-inositol 1-phosphate)2 in the mitochondrion. IPS phospholipase C (EC 3.1.4.-), encoded by YALI0D18458g. PMID 17880915, 18296751. Reaction included due to orthology and bidirectional BLAST with S. cerevisiae gene, added by getModelFromHomology
- H2O + inositol phosphomannosylinositol phosphoceramide A (C26) => ceramide-1 (C26) + mannose-(1D-myo-inositol 1-phosphate)2 in the mitochondrion. IPS phospholipase C (EC 3.1.4.-), encoded by YALI0D18458g. PMID 17880915, 18296751. Reaction included due to orthology and bidirectional BLAST with S. cerevisiae gene, added by getModelFromHomology
- H2O + inositol phosphomannosylinositol phosphoceramide B' (C24) => ceramide-2' (C24) + mannose-(1D-myo-inositol 1-phosphate)2 in the mitochondrion. IPS phospholipase C (EC 3.1.4.-), encoded by YALI0D18458g. PMID 17880915, 18296751. Reaction included due to orthology and bidirectional BLAST with S. cerevisiae gene, added by getModelFromHomology
- H2O + inositol phosphomannosylinositol phosphoceramide B' (C26) => ceramide-2' (C26) + mannose-(1D-myo-inositol 1-phosphate)2 in the mitochondrion. IPS phospholipase C (EC 3.1.4.-), encoded by YALI0D18458g. PMID 17880915, 18296751. Reaction included due to orthology and bidirectional BLAST with S. cerevisiae gene, added by getModelFromHomology
- H2O + inositol phosphomannosylinositol phosphoceramide B (C24) => ceramide-2 (C24) + mannose-(1D-myo-inositol 1-phosphate)2 in the mitochondrion. IPS phospholipase C (EC 3.1.4.-), encoded by YALI0D18458g. PMID 17880915, 18296751. Reaction included due to orthology and bidirectional BLAST with S. cerevisiae gene, added by getModelFromHomology
- H2O + inositol phosphomannosylinositol phosphoceramide B (C26) => ceramide-2 (C26) + mannose-(1D-myo-inositol 1-phosphate)2 in the mitochondrion. IPS phospholipase C (EC 3.1.4.-), encoded by YALI0D18458g. PMID 17880915, 18296751. Reaction included due to orthology and bidirectional BLAST with S. cerevisiae gene, added by getModelFromHomology
- H2O + inositol phosphomannosylinositol phosphoceramide C (C24) => ceramide-3 (C24) + mannose-(1D-myo-inositol 1-phosphate)2 in the mitochondrion. IPS phospholipase C (EC 3.1.4.-), encoded by YALI0D18458g. PMID 17880915, 18296751. Reaction included due to orthology and bidirectional BLAST with S. cerevisiae gene, added by getModelFromHomology
- H2O + inositol phosphomannosylinositol phosphoceramide C (C26) => ceramide-3 (C26) + mannose-(1D-myo-inositol 1-phosphate)2 in the mitochondrion. IPS phospholipase C (EC 3.1.4.-), encoded by YALI0D18458g. PMID 17880915, 18296751. Reaction included due to orthology and bidirectional BLAST with S. cerevisiae gene, added by getModelFromHomology
- H2O + inositol phosphomannosylinositol phosphoceramide D (C24) => ceramide-4 (C24) + mannose-(1D-myo-inositol 1-phosphate)2 in the mitochondrion. IPS phospholipase C (EC 3.1.4.-), encoded by YALI0D18458g. PMID 17880915, 18296751. Reaction included due to orthology and bidirectional BLAST with S. cerevisiae gene, added by getModelFromHomology
- H2O + inositol phosphomannosylinositol phosphoceramide D (C26) => ceramide-4 (C26) + mannose-(1D-myo-inositol 1-phosphate)2 in the mitochondrion. IPS phospholipase C (EC 3.1.4.-), encoded by YALI0D18458g. PMID 17880915, 18296751. Reaction included due to orthology and bidirectional BLAST with S. cerevisiae gene, added by getModelFromHomology
- H2O + inositol-P-ceramide A (C24) => 1D-myo-inositol 1-phosphate + ceramide-1 (C24) in the endoplasmic reticulum. IPS phospholipase C (EC 3.1.4.-), encoded by YALI0D18458g. PMID 11006294, 18296751. Reaction included due to orthology and bidirectional BLAST with S. cerevisiae gene, added by getModelFromHomology
- H2O + inositol-P-ceramide A (C26) => 1D-myo-inositol 1-phosphate + ceramide-1 (C26) in the endoplasmic reticulum. IPS phospholipase C (EC 3.1.4.-), encoded by YALI0D18458g. PMID 11006294, 18296751. Reaction included due to orthology and bidirectional BLAST with S. cerevisiae gene, added by getModelFromHomology
- H2O + inositol-P-ceramide B' (C24) => 1D-myo-inositol 1-phosphate + ceramide-2' (C24) in the endoplasmic reticulum. IPS phospholipase C (EC 3.1.4.-), encoded by YALI0D18458g. PMID 11006294, 18296751. Reaction included due to orthology and bidirectional BLAST with S. cerevisiae gene, added by getModelFromHomology
- H2O + inositol-P-ceramide B' (C26) => 1D-myo-inositol 1-phosphate + ceramide-2' (C26) in the endoplasmic reticulum. IPS phospholipase C (EC 3.1.4.-), encoded by YALI0D18458g. PMID 11006294, 18296751. Reaction included due to orthology and bidirectional BLAST with S. cerevisiae gene, added by getModelFromHomology
- H2O + inositol-P-ceramide B (C24) => 1D-myo-inositol 1-phosphate + ceramide-2 (C24) in the endoplasmic reticulum. IPS phospholipase C (EC 3.1.4.-), encoded by YALI0D18458g. PMID 11006294, 18296751. Reaction included due to orthology and bidirectional BLAST with S. cerevisiae gene, added by getModelFromHomology
- H2O + inositol-P-ceramide B (C26) => 1D-myo-inositol 1-phosphate + ceramide-2 (C26) in the endoplasmic reticulum. IPS phospholipase C (EC 3.1.4.-), encoded by YALI0D18458g. PMID 11006294, 18296751. Reaction included due to orthology and bidirectional BLAST with S. cerevisiae gene, added by getModelFromHomology
- H2O + inositol-P-ceramide C (C24) => 1D-myo-inositol 1-phosphate + ceramide-3 (C24) in the endoplasmic reticulum. IPS phospholipase C (EC 3.1.4.-), encoded by YALI0D18458g. PMID 11006294, 18296751. Reaction included due to orthology and bidirectional BLAST with S. cerevisiae gene, added by getModelFromHomology
- H2O + inositol-P-ceramide C (C26) => 1D-myo-inositol 1-phosphate + ceramide-3 (C26) in the endoplasmic reticulum. IPS phospholipase C (EC 3.1.4.-), encoded by YALI0D18458g. PMID 11006294, 18296751. Reaction included due to orthology and bidirectional BLAST with S. cerevisiae gene, added by getModelFromHomology
- H2O + inositol-P-ceramide D (C24) => 1D-myo-inositol 1-phosphate + ceramide-4 (C24) in the endoplasmic reticulum. IPS phospholipase C (EC 3.1.4.-), encoded by YALI0D18458g. PMID 11006294, 18296751. Reaction included due to orthology and bidirectional BLAST with S. cerevisiae gene, added by getModelFromHomology
- H2O + inositol-P-ceramide D (C26) => 1D-myo-inositol 1-phosphate + ceramide-4 (C26) in the endoplasmic reticulum. IPS phospholipase C (EC 3.1.4.-), encoded by YALI0D18458g. PMID 11006294, 18296751. Reaction included due to orthology and bidirectional BLAST with S. cerevisiae gene, added by getModelFromHomology
- L-serine + palmitoyl-CoA => 3-ketosphinganine + CO2 + CoA in the endoplasmic reticulum. serine palmitotransferase (EC 2.3.1.50), encoded by YALI0F15345g and YALI0C03179g. PMID 10713067, 18296751, 2066332, 8058731. Reaction included due to orthology and bidirectional BLAST with S. cerevisiae gene, added by getModelFromHomology, manual curated grRules
- 3-ketosphinganine + 2 H+ + NADPH => NADP(+) + sphinganine in the endoplasmic reticulum. 3-dehydrosphinganine reductase (EC 1.1.1.102), encoded by YALI0B17688g. PMID 18296751, 9804843. Reaction curated in iYali4.0
- sphinganine + tetracosanoyl-CoA => ceramide-1 (C24) + CoA + H+ in the endoplasmic reticulum. ceramide-1 synthase (24C) (EC 2.3.1.24), encoded by YALI0F06424g. PMID 11387200, 15692566, 18296751. Reaction included due to orthology and bidirectional BLAST with S. cerevisiae gene, added by getModelFromHomology, manual curated grRules
- hexacosanoyl-CoA + sphinganine => ceramide-1 (C26) + CoA + H+ in the endoplasmic reticulum. ceramide-1 synthase (26C) (EC 2.3.1.24), encoded by YALI0F06424g. PMID 11387200, 15692566, 18296751. Reaction included due to orthology and bidirectional BLAST with S. cerevisiae gene, added by getModelFromHomology, manual curated grRules
- H+ + NADPH + oxygen + sphinganine => H2O + NADP(+) + phytosphingosine in the endoplasmic reticulum. phytosphingosine synthesis (EC 1.-.-.-), encoded by YALI0E17347g. PMID 18296751, 9368039. Reaction included due to orthology and bidirectional BLAST with S. cerevisiae gene, added by getModelFromHomology
- ATP + sphinganine => ADP + H+ + sphinganine 1-phosphate in the endoplasmic reticulum. sphingolipid long chain base kinase (sphinganine) (EC 2.7.1.91), encoded by YALI0B11154g. PMID 18296751, 9677363. Reaction included due to orthology with S. cerevisiae gene, added by getModelFromHomology
- sphinganine 1-phosphate => hexadecanal + O-phosphoethanolamine in the endoplasmic reticulum. sphinganine phosphate lyase (EC 4.1.2.27), encoded by YALI0E28237g. PMID 18296751, 9334171. Reaction included due to orthology and bidirectional BLAST with S. cerevisiae gene, added by getModelFromHomology
- H2O + sphinganine 1-phosphate => phosphate + sphinganine in the endoplasmic reticulum. sphingoid base-phosphate phosphatase (sphinganine 1-phosphatase) (EC 3.1.3.-), encoded by YALI0E21197g. PMID 18296751, 9353337, 9419344. Reaction included due to orthology with S. cerevisiae gene, added by getModelFromHomology

Genes: YALI0B17688g, YALI0E17347g, YALI0F06424g, YALI0D20262g, YALI0D18458g, YALI0E28237g, YALI0F15345g, YALI0C03179g, YALI0E21197g, YALI0B11154g